# APC
KEGG compound C16542

[Properties]
* Formula: C33H38N4O8
* Exact mass: 618.2690
* Mol weight: 618.68

[Reactions]
* Irinotecan <=> APC (R08256, EC 1.14.14.-)

[Pathways]
* Drug metabolism - other enzymes (map00983)

[Cross-references]
* PubChem: 51090871
* ChEBI: 80551
* J-GLOBAL: J768.402I
